PEX27 is involved in peroxisome fission
Organism: Saccharomyces cerevisiae S288C
Type: Gene Ontology causal activity model
Gene products: PEX27

Activities:
1. activity of PEX27 [PMID 36825558]
   is causally upstream of or within peroxisome fission [PMID 36825558]